Curated chemical-gene interactions, Comparative Toxicogenomics Database
Organism: Homo sapiens

The compound results in decreased expression of mRNA:
- AIF1L, ANKRD1, ANO1, ANXA10, APOE, ARID5B, ARL4D, ATP2B4, AUTS2, BBLN, CASZ1, CBR4, CD164L2, CD86, CEBPA, CEMIP, CLDN5, CLK1, CNTN1, CNTNAP2, CNTNAP3B, COL22A1, CRBN, CRLF1, CRYBG2, CSPG4, DDX60, DHRS9, DIAPH2, DMD, DMRTA1, DPYSL4, DRICH1, DSG3, DTNA, DUSP10, EFHD1, EIF1AY, ELF3, ENG, FHDC1, FN1, FOSB, FOXF2, FOXQ1, FYN, FZD10, GALNT5, GDA, GLS2, GMPR, GPR37, GRAMD2A, GSN, H19, HES2, HOOK1, HSD17B3, IER5L, IFIT2, IGF2, IL18R1, INA, IRX4, IRX5, ITGB2, KCNS3, KDM5D, KRT13, KRT15, KRT81, LFNG, LMCD1, LRATD2, LY96, MAP2, MEG3, MEX3B, MKRN2, MYEOV, NDN, NEDD9, NFIL3, NIPAL4, NIPBL, NLGN4Y, NPAS1, NRCAM, NTNG1, PALM, PIM1, PKN3, PLPP3, PLVAP, PRSS23, RBM20, RCN3, RFTN1, RGCC, RGS2, RPL32, RPS3AP47, S100A4, SBK1, SCNN1G, SERTAD4, SH3KBP1, SH3RF1, SLCO2A1, SMAD7, SNORD123, SPANXA1, SPANXB1, SPANXC, SPMAP1, SPOCK1, SSC4D, SSUH2, ST6GALNAC2, STMN3, TFF3, TGM2, TMC4, TMEM125, TRIM29, TRIM9, TRNT1, TXLNGY, TYMSOS, VANGL2, VSTM2L, ZIC2, ZIK1, ZNF22, ZNF585A, ZNF585B, ZNF618, ZNF79 (PMID 19559774)
- NQO1, OGG1, XRCC1 (PMID 30273082)

The compound analog results in increased expression of mRNA:
- ADGRB3, ADTRP, ANGPT4, C7orf57, CALCB, CAMP, CCDC178, CCNA1, DDX11L1, DDX11L9, DLGAP1-AS2, DRAXIN, ELFN1, GFI1, GOLT1A, HBEGF, HOXB9, HSPA6, IFFO1, IL11, IL33R, INSYN2A, JPH3, KLHL10, LCE1C, LCE1D, LCE1E, LEF1, LINC01239, LINC01589, MALRD1, NELL2, NEURL1, NLRP10, NPY1R, OSCAR, PAPPA2, PGM5, PTGS2, PYY, RGN, RNF103-CHMP3, SPRED3, SPTSSB, SYT1, TBX2, TMEM200A, TMEM217, TMEM45B, TMEM88, TMPRSS15, TREM1, TRIM15, TRPV3, UNC79, UPP1 (PMID 36758788)

The compound analog results in decreased expression of mRNA:
- ABCD2, ADAM32, ADORA1, ALPP, ANG, BTN3A2, CD1D, CERKL, CFD, CORO6, CXCL14, DCST1, EDN1, EYA1, FGFR3, FOXC2, GAB3, GAS1, GBP1, GJA5, IGFL1, IL1RN, KCNH8, KCNJ2, KLK10, KMO, LINC00665, LINC01224, LMO3, MAMLD1, NREP, PEG10, PILRA, PMP22, PLPP3, RAB3A, RCN3, RHOV, RIMBP3, RRH, S1PR5, SH2D3C, SLC1A1, SLC38A4, STEAP4, THY1, TUBB4A, VASH2, VWA5A, ZNF667, ZNF890P (PMID 36758788)

The compound results in increased expression of mRNA:
- ACTRT3, B3GALNT1, CSF3, CXCL1, CXCL8, EIF5A2, ESM1, FECH, FRAS1, GLDC, IDNK, KCNK5, LAMP3, LMLN, MMP3, MRM3, NEK11, NNT, NTSR1, PI3, PRICKLE1, QRFPR, RTN1, SCAMP5, SEMA4D, SIMC1, SLC10A7, TFIP11, TNFAIP6, TSPAN18, UCHL1 (PMID 19559774)
- CYP1A1 (PMID 30273082)

The compound results in increased activity of protein:
- CYP1A2 (PMID 17089110)

Interactions in context:
- allyl sulfide inhibits the reaction [the compound analog results in decreased expression of ABCD2 mRNA] (PMID 36758788)
- diallyl disulfide inhibits the reaction [the compound analog results in decreased expression of ADAM32 mRNA] (PMID 36758788)
- diallyl disulfide inhibits the reaction [the compound analog results in increased expression of ADGRB3 mRNA] (PMID 36758788)
- diallyl disulfide inhibits the reaction [the compound analog results in decreased expression of ADORA1 mRNA] (PMID 36758788)
- diallyl disulfide inhibits the reaction [the compound analog results in increased expression of ADTRP mRNA] (PMID 36758788)
- diallyl disulfide inhibits the reaction [the compound analog results in decreased expression of ALPP mRNA] (PMID 36758788)
- diallyl disulfide inhibits the reaction [the compound analog results in decreased expression of ANG mRNA] (PMID 36758788)
- diallyl disulfide inhibits the reaction [the compound analog results in increased expression of ANGPT4 mRNA] (PMID 36758788)
- allyl sulfide inhibits the reaction [the compound analog results in decreased expression of BTN3A2 mRNA] (PMID 36758788)
- diallyl disulfide inhibits the reaction [the compound analog results in decreased expression of BTN3A2 mRNA] (PMID 36758788)
- diallyl disulfide inhibits the reaction [the compound analog results in increased expression of C7ORF57 mRNA] (PMID 36758788)
- diallyl disulfide inhibits the reaction [the compound analog results in increased expression of CALCB mRNA] (PMID 36758788)
- allyl sulfide inhibits the reaction [the compound analog results in increased expression of CAMP mRNA] (PMID 36758788)
- diallyl disulfide inhibits the reaction [the compound analog results in increased expression of CAMP mRNA] (PMID 36758788)
- diallyl disulfide inhibits the reaction [the compound analog results in increased expression of CCDC178 mRNA] (PMID 36758788)
- diallyl disulfide inhibits the reaction [the compound analog results in increased expression of CCNA1 mRNA] (PMID 36758788)
- allyl sulfide inhibits the reaction [the compound analog results in decreased expression of CD1D mRNA] (PMID 36758788)
- diallyl disulfide inhibits the reaction [the compound analog results in decreased expression of CD1D mRNA] (PMID 36758788)
- allyl sulfide inhibits the reaction [the compound analog results in decreased expression of CERKL mRNA] (PMID 36758788)
- diallyl disulfide inhibits the reaction [the compound analog results in decreased expression of CERKL mRNA] (PMID 36758788)
- diallyl disulfide inhibits the reaction [the compound analog results in decreased expression of CFD mRNA] (PMID 36758788)
- Decitabine inhibits the reaction [the compound results in decreased expression of COL22A1 mRNA] (PMID 19559774)
- diallyl disulfide inhibits the reaction [the compound analog results in decreased expression of CORO6 mRNA] (PMID 36758788)
- diallyl disulfide inhibits the reaction [the compound analog results in decreased expression of CXCL14 mRNA] (PMID 36758788)
- diallyl disulfide inhibits the reaction [the compound analog results in decreased expression of DCST1 mRNA] (PMID 36758788)
- allyl sulfide inhibits the reaction [the compound analog results in increased expression of DDX11L1 mRNA] (PMID 36758788)
- diallyl disulfide inhibits the reaction [the compound analog results in increased expression of DDX11L1 mRNA] (PMID 36758788)
- allyl sulfide inhibits the reaction [the compound analog results in increased expression of DDX11L9 mRNA] (PMID 36758788)
- allyl sulfide inhibits the reaction [the compound analog results in increased expression of DLGAP1-AS2 mRNA] (PMID 36758788)
- diallyl disulfide inhibits the reaction [the compound analog results in increased expression of DLGAP1-AS2 mRNA] (PMID 36758788)
- allyl sulfide inhibits the reaction [the compound analog results in increased expression of DRAXIN mRNA] (PMID 36758788)
- diallyl disulfide inhibits the reaction [the compound analog results in increased expression of DRAXIN mRNA] (PMID 36758788)
- diallyl disulfide inhibits the reaction [the compound analog results in decreased expression of EDN1 mRNA] (PMID 36758788)
- allyl sulfide inhibits the reaction [the compound analog results in increased expression of ELFN1 mRNA] (PMID 36758788)
- diallyl disulfide inhibits the reaction [the compound analog results in increased expression of ELFN1 mRNA] (PMID 36758788)
- Decitabine inhibits the reaction [the compound results in decreased expression of ENG mRNA] (PMID 19559774)
- diallyl disulfide inhibits the reaction [the compound analog results in decreased expression of EYA1 mRNA] (PMID 36758788)
- diallyl disulfide inhibits the reaction [the compound analog results in decreased expression of FGFR3 mRNA] (PMID 36758788)
- diallyl disulfide inhibits the reaction [the compound analog results in decreased expression of FOXC2 mRNA] (PMID 36758788)
- diallyl disulfide inhibits the reaction [the compound analog results in decreased expression of GAB3 mRNA] (PMID 36758788)
- diallyl disulfide inhibits the reaction [the compound analog results in decreased expression of GAS1 mRNA] (PMID 36758788)
- diallyl disulfide inhibits the reaction [the compound analog results in decreased expression of GBP1 mRNA] (PMID 36758788)
- diallyl disulfide inhibits the reaction [the compound analog results in increased expression of GFI1 mRNA] (PMID 36758788)
- diallyl disulfide inhibits the reaction [the compound analog results in decreased expression of GJA5 mRNA] (PMID 36758788)
- allyl sulfide inhibits the reaction [the compound analog results in increased expression of GOLT1A mRNA] (PMID 36758788)
- diallyl disulfide inhibits the reaction [the compound analog results in increased expression of GOLT1A mRNA] (PMID 36758788)
- Decitabine inhibits the reaction [the compound results in decreased expression of H19 mRNA] (PMID 19559774)
- diallyl disulfide inhibits the reaction [the compound analog results in increased expression of HBEGF mRNA] (PMID 36758788)
- allyl sulfide inhibits the reaction [the compound analog results in increased expression of HOXB9 mRNA] (PMID 36758788)
- diallyl disulfide inhibits the reaction [the compound analog results in increased expression of HOXB9 mRNA] (PMID 36758788)
- the compound promotes the reaction [Asbestos, Serpentine results in increased expression of HRAS protein] (PMID 10905503)
- allyl sulfide inhibits the reaction [the compound analog results in increased expression of HSPA6 mRNA] (PMID 36758788)
- diallyl disulfide inhibits the reaction [the compound analog results in increased expression of IFFO1 mRNA] (PMID 36758788)
- Decitabine inhibits the reaction [the compound results in decreased expression of IGF2 mRNA] (PMID 19559774)
- diallyl disulfide inhibits the reaction [the compound analog results in decreased expression of IGFL1 mRNA] (PMID 36758788)
- diallyl disulfide inhibits the reaction [the compound analog results in increased expression of IL11 mRNA] (PMID 36758788)
- allyl sulfide inhibits the reaction [the compound analog results in increased expression of IL1RL1 mRNA] (PMID 36758788)
- diallyl disulfide inhibits the reaction [the compound analog results in increased expression of IL1RL1 mRNA] (PMID 36758788)
- allyl sulfide inhibits the reaction [the compound analog results in decreased expression of IL1RN mRNA] (PMID 36758788)
- diallyl disulfide inhibits the reaction [the compound analog results in decreased expression of IL1RN mRNA] (PMID 36758788)
- diallyl disulfide inhibits the reaction [the compound analog results in increased expression of INSYN2A mRNA] (PMID 36758788)
- diallyl disulfide inhibits the reaction [the compound analog results in increased expression of JPH3 mRNA] (PMID 36758788)
- allyl sulfide inhibits the reaction [the compound analog results in decreased expression of KCNH8 mRNA] (PMID 36758788)
- diallyl disulfide inhibits the reaction [the compound analog results in decreased expression of KCNJ2 mRNA] (PMID 36758788)
- allyl sulfide inhibits the reaction [the compound analog results in increased expression of KLHL10 mRNA] (PMID 36758788)
- diallyl disulfide inhibits the reaction [the compound analog results in increased expression of KLHL10 mRNA] (PMID 36758788)
- diallyl disulfide inhibits the reaction [the compound analog results in decreased expression of KLK10 mRNA] (PMID 36758788)
- diallyl disulfide inhibits the reaction [the compound analog results in decreased expression of KMO mRNA] (PMID 36758788)
- diallyl disulfide inhibits the reaction [the compound analog results in increased expression of LCE1C mRNA] (PMID 36758788)
- diallyl disulfide inhibits the reaction [the compound analog results in increased expression of LCE1D mRNA] (PMID 36758788)
- diallyl disulfide inhibits the reaction [the compound analog results in increased expression of LCE1E mRNA] (PMID 36758788)
- the compound results in increased expression of and results in increased secretion of LCN2 mRNA (PMID 28381600)
- diallyl disulfide inhibits the reaction [the compound analog results in increased expression of LEF1 mRNA] (PMID 36758788)
- allyl sulfide inhibits the reaction [the compound analog results in decreased expression of LINC00665 mRNA] (PMID 36758788)
- diallyl disulfide inhibits the reaction [the compound analog results in decreased expression of LINC00665 mRNA] (PMID 36758788)
- diallyl disulfide inhibits the reaction [the compound analog results in decreased expression of LINC01224 mRNA] (PMID 36758788)
- diallyl disulfide inhibits the reaction [the compound analog results in increased expression of LINC01239 mRNA] (PMID 36758788)
- diallyl disulfide inhibits the reaction [the compound analog results in increased expression of LINC01589 mRNA] (PMID 36758788)
- allyl sulfide inhibits the reaction [the compound analog results in decreased expression of LMO3 mRNA] (PMID 36758788)
- diallyl disulfide inhibits the reaction [the compound analog results in increased expression of MALRD1 mRNA] (PMID 36758788)
- diallyl disulfide inhibits the reaction [the compound analog results in decreased expression of MAMLD1 mRNA] (PMID 36758788)
- Decitabine inhibits the reaction [the compound results in decreased expression of MEG3 mRNA] (PMID 19559774)
- Decitabine inhibits the reaction [the compound results in decreased expression of MYEOV mRNA] (PMID 19559774)
- Decitabine inhibits the reaction [the compound results in decreased expression of NDN mRNA] (PMID 19559774)
- allyl sulfide inhibits the reaction [the compound analog results in increased expression of NELL2 mRNA] (PMID 36758788)
- allyl sulfide inhibits the reaction [the compound analog results in increased expression of NEURL1 mRNA] (PMID 36758788)
- diallyl disulfide inhibits the reaction [the compound analog results in increased expression of NEURL1 mRNA] (PMID 36758788)
- diallyl disulfide inhibits the reaction [the compound analog results in increased expression of NLRP10 mRNA] (PMID 36758788)
- allyl sulfide inhibits the reaction [the compound analog results in increased expression of NPY1R mRNA] (PMID 36758788)
- diallyl disulfide inhibits the reaction [the compound analog results in decreased expression of NREP mRNA] (PMID 36758788)
- allyl sulfide inhibits the reaction [the compound analog results in increased expression of OSCAR mRNA] (PMID 36758788)
- diallyl disulfide inhibits the reaction [the compound analog results in increased expression of OSCAR mRNA] (PMID 36758788)
- allyl sulfide inhibits the reaction [the compound analog results in increased expression of PAPPA2 mRNA] (PMID 36758788)
- diallyl disulfide inhibits the reaction [the compound analog results in increased expression of PAPPA2 mRNA] (PMID 36758788)
- diallyl disulfide inhibits the reaction [the compound analog results in decreased expression of PEG10 mRNA] (PMID 36758788)
- diallyl disulfide inhibits the reaction [the compound analog results in increased expression of PGM5 mRNA] (PMID 36758788)
- allyl sulfide inhibits the reaction [the compound analog results in decreased expression of PILRA mRNA] (PMID 36758788)
- diallyl disulfide inhibits the reaction [the compound analog results in decreased expression of PILRA mRNA] (PMID 36758788)
- diallyl disulfide inhibits the reaction [the compound analog results in decreased expression of PMP22 mRNA] (PMID 36758788)
- diallyl disulfide inhibits the reaction [the compound analog results in decreased expression of PPAP2B mRNA] (PMID 36758788)
- diallyl disulfide inhibits the reaction [the compound analog results in increased expression of PTGS2 mRNA] (PMID 36758788)
- allyl sulfide inhibits the reaction [the compound analog results in increased expression of PYY mRNA] (PMID 36758788)
- diallyl disulfide inhibits the reaction [the compound analog results in increased expression of PYY mRNA] (PMID 36758788)
- diallyl disulfide inhibits the reaction [the compound analog results in decreased expression of RAB3A mRNA] (PMID 36758788)
- diallyl disulfide inhibits the reaction [the compound analog results in decreased expression of RCN3 mRNA] (PMID 36758788)
- diallyl disulfide inhibits the reaction [the compound analog results in increased expression of RGN mRNA] (PMID 36758788)
- diallyl disulfide inhibits the reaction [the compound analog results in decreased expression of RHOV mRNA] (PMID 36758788)
- allyl sulfide inhibits the reaction [the compound analog results in decreased expression of RIMBP3 mRNA] (PMID 36758788)
- diallyl disulfide inhibits the reaction [the compound analog results in decreased expression of RIMBP3 mRNA] (PMID 36758788)
- allyl sulfide inhibits the reaction [the compound analog results in increased expression of RNF103-CHMP3 mRNA] (PMID 36758788)
- diallyl disulfide inhibits the reaction [the compound analog results in decreased expression of RRH mRNA] (PMID 36758788)
- allyl sulfide inhibits the reaction [the compound analog results in decreased expression of S1PR5 mRNA] (PMID 36758788)
- diallyl disulfide inhibits the reaction [the compound analog results in decreased expression of S1PR5 mRNA] (PMID 36758788)
- allyl sulfide inhibits the reaction [the compound analog results in decreased expression of SH2D3C mRNA] (PMID 36758788)
- diallyl disulfide inhibits the reaction [the compound analog results in decreased expression of SH2D3C mRNA] (PMID 36758788)
- allyl sulfide inhibits the reaction [the compound analog results in decreased expression of SLC1A1 mRNA] (PMID 36758788)
- diallyl disulfide inhibits the reaction [the compound analog results in decreased expression of SLC1A1 mRNA] (PMID 36758788)
- allyl sulfide inhibits the reaction [the compound analog results in decreased expression of SLC38A4 mRNA] (PMID 36758788)
- diallyl disulfide inhibits the reaction [the compound analog results in increased expression of SPRED3 mRNA] (PMID 36758788)
- diallyl disulfide inhibits the reaction [the compound analog results in increased expression of SPTSSB mRNA] (PMID 36758788)
- diallyl disulfide inhibits the reaction [the compound analog results in decreased expression of STEAP4 mRNA] (PMID 36758788)
- diallyl disulfide inhibits the reaction [the compound analog results in increased expression of SYT1 mRNA] (PMID 36758788)
- diallyl disulfide inhibits the reaction [the compound analog results in increased expression of TBX2 mRNA] (PMID 36758788)
- allyl sulfide inhibits the reaction [the compound analog results in decreased expression of THY1 mRNA] (PMID 36758788)
- diallyl disulfide inhibits the reaction [the compound analog results in decreased expression of THY1 mRNA] (PMID 36758788)
- diallyl disulfide inhibits the reaction [the compound analog results in increased expression of TMEM200A mRNA] (PMID 36758788)
- diallyl disulfide inhibits the reaction [the compound analog results in increased expression of TMEM217 mRNA] (PMID 36758788)
- diallyl disulfide inhibits the reaction [the compound analog results in increased expression of TMEM45B mRNA] (PMID 36758788)
- diallyl disulfide inhibits the reaction [the compound analog results in increased expression of TMEM88 mRNA] (PMID 36758788)
- diallyl disulfide inhibits the reaction [the compound analog results in increased expression of TMPRSS15 mRNA] (PMID 36758788)
- diallyl disulfide inhibits the reaction [the compound analog results in increased expression of TREM1 mRNA] (PMID 36758788)
- diallyl disulfide inhibits the reaction [the compound analog results in increased expression of TRIM15 mRNA] (PMID 36758788)
- allyl sulfide inhibits the reaction [the compound analog results in increased expression of TRPV3 mRNA] (PMID 36758788)
- diallyl disulfide inhibits the reaction [the compound analog results in decreased expression of TUBB4A mRNA] (PMID 36758788)
- allyl sulfide inhibits the reaction [the compound analog results in increased expression of UNC79 mRNA] (PMID 36758788)
- diallyl disulfide inhibits the reaction [the compound analog results in increased expression of UNC79 mRNA] (PMID 36758788)
- diallyl disulfide inhibits the reaction [the compound analog results in increased expression of UPP1 mRNA] (PMID 36758788)
- diallyl disulfide inhibits the reaction [the compound analog results in decreased expression of VASH2 mRNA] (PMID 36758788)
- diallyl disulfide inhibits the reaction [the compound analog results in decreased expression of VWA5A mRNA] (PMID 36758788)
- Decitabine inhibits the reaction [the compound results in decreased expression of ZNF22 mRNA] (PMID 19559774)
- diallyl disulfide inhibits the reaction [the compound analog results in decreased expression of ZNF667 mRNA] (PMID 36758788)
- allyl sulfide inhibits the reaction [the compound analog results in decreased expression of ZNF890P mRNA] (PMID 36758788)

Compound: tobacco tar (MeSH C024746)
